Efficacy of COVID-19 Vaccines in Chronic Kidney Disease and Kidney Transplantation Patients: A Narrative Review
The Efficacy of COVID-19 Vaccines in Chronic Kidney Disease and Kidney Transplantation Patients: A Narrative Review. Yi-Chou Hou, et al. Vaccines (Basel). 2021 Aug;9(8):885. PMC8402591, F1

The mechanism of the impaired generation of neutralizing antibody after SARS-CoV-2 vaccine injection in CKD and KT patients. In CKD patients, the vitamin D deficiency, uremic toxin accumulation and erythropoietin deficiency could influence the antigen presenting ability of the antigen presenting cell (APC). In kidney transplantation (KT) patients, the corticosteroid, calcineurin inhibitor (tacrolimus or cyclosporin), mycopheloic acid (MPA) and mechanistic target of rapamycin (mTOR) inhibitor decrease the activity of T cells and the production of neutralizing antibody by B Cells in different aspects.IL2: interleukin 2; JAK-PI3K: Janus-activated kinase/phosphoinositide 3-kinase pathway; MHC: major histocompatibility complex.

Candidate Homo sapiens genes, from OCR of the figure and alias matching: EPO, CD80, CD86, APC, MTOR
